Organism: Neisseria meningitidis serogroup A / serotype 4A (strain DSM 15465 / Z2491)

Sub-pathway: (S)-dihydroorotate from bicarbonate
Step 1 of 3: Carbamoyl phosphate synthase small chain, gene carA (NMA0608), UniProt Q9JVZ6, EC 6.3.5.5
  hydrogencarbonate + L-glutamine + 2 ATP + H2O = carbamoyl phosphate + L-glutamate + 2 ADP + phosphate + 2 H(+) [RHEA:18633]
  L-glutamine + H2O = L-glutamate + NH4(+) [RHEA:15889]
  Function: Small subunit of the glutamine-dependent carbamoyl phosphate synthetase (CPSase). CPSase catalyzes the formation of carbamoyl phosphate from the ammonia moiety of glutamine, carbonate, and phosphate donated by ATP, constituting the first step of 2 biosynthetic pathways, one leading to arginine and/or urea and the other to pyrimidine nucleotides. The small subunit (glutamine amidotransferase) binds and cleaves glutamine to supply the large subunit with the substrate ammonia.
  Evidence for the pathway: by sequence model
Step 1 of 3: Carbamoyl phosphate synthase large chain, gene carB (NMA0602), UniProt Q9JW02, EC 6.3.4.16, 6.3.5.5
  hydrogencarbonate + L-glutamine + 2 ATP + H2O = carbamoyl phosphate + L-glutamate + 2 ADP + phosphate + 2 H(+) [RHEA:18633]
  hydrogencarbonate + NH4(+) + 2 ATP = carbamoyl phosphate + 2 ADP + phosphate + 2 H(+) [RHEA:18029]
  Cofactors: Mg(2+), Mn(2+)
  Evidence for the pathway: by sequence model
Step 2 of 3: Aspartate carbamoyltransferase catalytic subunit, gene pyrB (NMA0168), UniProt P65615, EC 2.1.3.2
  carbamoyl phosphate + L-aspartate = N-carbamoyl-L-aspartate + phosphate + H(+) [RHEA:20013]
  Function: Catalyzes the condensation of carbamoyl phosphate and aspartate to form carbamoyl aspartate and inorganic phosphate, the committed step in the de novo pyrimidine nucleotide biosynthesis pathway.
  Evidence for the pathway: by sequence model
Step 3 of 3: Dihydroorotase, gene pyrC (NMA0884), UniProt Q9JVD6, EC 3.5.2.3
  (S)-dihydroorotate + H2O = N-carbamoyl-L-aspartate + H(+) [RHEA:24296]
  Cofactors: Zn(2+)
  Evidence for the pathway: by sequence model

Sub-pathway: orotate from (S)-dihydroorotate (quinone route)
Step 1 of 1: Dihydroorotate dehydrogenase (quinone), gene pyrD (NMA0042), UniProt Q9JX66, EC 1.3.5.2
  (S)-dihydroorotate + a quinone = orotate + a quinol [RHEA:30187]
  Cofactors: FMN
  Location: Cell membrane; Peripheral membrane protein
  Function: Catalyzes the conversion of dihydroorotate to orotate with quinone as electron acceptor.
  Evidence for the pathway: by sequence model

Sub-pathway: UMP from orotate
Step 1 of 2: Orotate phosphoribosyltransferase, gene pyrE (NMA0582), UniProt P65914, EC 2.4.2.10
  orotidine 5'-phosphate + diphosphate = orotate + 5-phospho-alpha-D-ribose 1-diphosphate [RHEA:10380]
  Cofactors: Mg(2+)
  Function: Catalyzes the transfer of a ribosyl phosphate group from 5-phosphoribose 1-diphosphate to orotate, leading to the formation of orotidine monophosphate (OMP).
  Evidence for the pathway: by sequence model
Step 2 of 2: Orotidine 5'-phosphate decarboxylase, gene pyrF (NMA1033), UniProt Q9JV18, EC 4.1.1.23
  orotidine 5'-phosphate + H(+) = UMP + CO2 [RHEA:11596]
  Evidence for the pathway: by sequence model

Pathway: UMP biosynthesis via de novo pathway (pyrimidine metabolism) in Neisseria meningitidis serogroup A / serotype 4A (strain DSM 15465 / Z2491).
